Text mining of the figure suggests these Homo sapiens genes: BCR, RN7SL263P, ABL1, MTTP, DSP-AS1, ABL2, STAT5A, STAT5B, BCL2, BAD, ZHX2, ARAF, BRAF, RAF1, MAP2K7, MAP2K1, MAP2K2, EPHB2, MAPK1, MAPK3

Caption: Schematic diagram of the function and mechanisms of KW-2478 in CML cells. KW-2478 degrades BCR/ABL and downstream signalling proteins by inhibiting the binding of HSP90α and BCR/ABL. This molecule inhibits the growth of CML cells by inhibiting the MAPK signalling pathway. KW-2478 causes cytochrome C release and mitochondrial dysfunction to activate the caspase pathway and then induces apoptosis in CML cells
Paper: The HSP90 inhibitor KW-2478 depletes the malignancy of BCR/ABL and overcomes the imatinib-resistance caused by BCR/ABL amplification. Dachuan Zeng, et al. Exp Hematol Oncol. 2022;11:33. PMC9137153, F8
Pathway figure: HSP90 inhibitor KW-2478 depletes the malignancy of BCR/ABL and overcomes the imatinib-resistance caused by BCR/ABL amplification
